# Scapuloperoneal spinal muscular atrophy
KEGG disease H00524
Category: Nervous system disease

Scapuloperoneal spinal muscular atrophy (SPSMA) is one of the TRPV4-related diseases. They are a heterogeneous group of dominantly inherited disorders with muscle weakness. Mutations in TRPV4 have been linked to these disorders.

Genes:
* TRPV4 (transient receptor potential cation channel subfamily V member 4)

Classification:
* Human diseases in ICD-11 classification > 08 Diseases of the nervous system > Motor neuron diseases or related disorders > 8B61  Spinal muscular atrophy

Cross-references:
* ICD-11: 8B61.4
* MeSH: D009134
* OMIM: 181405

References:
* Dai J et al. TRPV4-pathy, a novel channelopathy affecting diverse systems. J Hum Genet 55:400-2 (2010) doi:10.1038/jhg.2010.37
* Fecto F et al. Mutant TRPV4-mediated toxicity is linked to increased constitutive function in axonal neuropathies. J Biol Chem 286:17281-91 (2011) doi:10.1074/jbc.M111.237685
* Zimon M et al. Dominant mutations in the cation channel gene transient receptor potential vanilloid 4 cause an unusual spectrum of neuropathies. Brain 133:1798-809 (2010) doi:10.1093/brain/awq109
